RHEA:10360: dihydrocoumarin hydrolase

Enzyme classification: EC 3.1.1.35, dihydrocoumarin hydrolase
Equation: 3,4-dihydrocoumarin + H2O = 3-(2-hydroxyphenyl)propanoate + H(+)
Participants:
- 3,4-dihydrocoumarin: CHEBI:16151; formula C9H8O2, charge 0; SMILES O=C1CCc2ccccc2O1
- H2O [water]: CHEBI:15377; formula H2O, charge 0; SMILES O
- 3-(2-hydroxyphenyl)propanoate: CHEBI:46957; formula C9H9O3, charge -1; SMILES O=C([O-])CCc1ccccc1O
- H(+) [hydron]: CHEBI:15378; formula H, charge 1; SMILES [H+]
Reaction SMILES (left to right): O=C1CCC2=CC=CC=C2O1.[H]O[H]>>O=C([O-])CCC1=CC=CC=C1O.[H+]
Status: approved, chemically balanced.
Gene Ontology function: GO:0047856 dihydrocoumarin hydrolase activity
Cross-references: MetaCyc DIHYDROCOUMARIN-LIPASE-RXN; KEGG R03692

Enzymes curated in Swiss-Prot (1 proteins, 1 organisms):
- Acinetobacter calcoaceticus: dch, Bifunctional esterase/perhydrolase DCH (Q83WC8; experimental; PMID:10601844, PMID:12542698)

Literature: PMID:12542698, PMID:14458747
